MNXR171360: reaction in the MetaNetX namespace

Reaction: H(+) (MNXM1) + D-cellohexaonate (MNXM747015) = D-cellohexaono-1,5-lactone (MNXM747011) + H2O (WATER)
Mass and charge balanced.
Compounds:
- H(+) (MNXM1; mnx:PROTON), H, charge 1, SMILES [H+]
- D-cellohexaonate (MNXM747015; chebi:143178), C36H61O32, charge -1, SMILES O=C([O-])[C@H](O)[C@@H](O)[C@H](O[C@@H]1O[C@H](CO)[C@@H](O[C@@H]2O[C@H](CO)[C@@H](O[C@@H]3O[C@H](CO)[C@@H](O[C@@H]4O[C@H](CO)[C@@H](O[C@@H]5O[C@H](CO)[C@@H](O)[C@H](O)[C@H]5O)[C@H](O)[C@H]4O)[C@H](O)[C@H]3O)[C@H](O)[C@H]2O)[C@H](O)[C@H]1O)[C@H](O)CO
- D-cellohexaono-1,5-lactone (MNXM747011; chebi:143174), C36H60O31, charge 0, SMILES O=C1O[C@H](CO)[C@@H](O[C@@H]2O[C@H](CO)[C@@H](O[C@@H]3O[C@H](CO)[C@@H](O[C@@H]4O[C@H](CO)[C@@H](O[C@@H]5O[C@H](CO)[C@@H](O[C@@H]6O[C@H](CO)[C@@H](O)[C@H](O)[C@H]6O)[C@H](O)[C@H]5O)[C@H](O)[C@H]4O)[C@H](O)[C@H]3O)[C@H](O)[C@H]2O)[C@H](O)[C@H]1O
- H2O (WATER; mnx:WATER), H2O, charge 0, SMILES [H]O[H]

The same reaction in each source database:
- Rhea 59704: D-cellohexaono-1,5-lactone + H2O = D-cellohexaonate + H(+)
